Vitamin B6 metabolism (pathway)

ModelSEED model template for archaea, version 6. Each reaction is followed by the functional roles that bring it into a model.

H2O + NAD + D-Erythrose4-phosphate => NADH + 2 H+ + 4-Phosphoerythronate (rxn01331; conditional)
  requires: D-erythrose-4-phosphate dehydrogenase (EC 1.2.1.72)
NAD + 4-Phosphoerythronate <=> NADH + H+ + 2-Oxo-3-hydroxy-4-phosphobutanoate (rxn02939; conditional)
  requires: Erythronate-4-phosphate dehydrogenase (EC 1.1.1.290) OR 4-phosphoerythronate dehydrogenase (EC 1.1.1.290)
2-Oxoglutarate + 4-(Phosphonooxy)-threonine <=> L-Glutamate + 2-Oxo-3-hydroxy-4-phosphobutanoate (rxn03445; conditional)
  requires: Phosphoserine aminotransferase (EC 2.6.1.52)
H+ + 3-Hydroxy-2-methylpyridine-4,5-dicarboxylate => CO2 + 3-Hydroxy-2-methylpyridine-5-carboxylate (rxn02477; conditional)
NADH + O2 + 3-Hydroxy-2-methylpyridine-5-carboxylate => NAD + 2-(Acetamidomethylene)succinate (rxn02427; conditional)
2 H2O + H+ + 2-(Acetamidomethylene)succinate => CO2 + NH3 + Acetate + 4-Oxobutanoate (rxn01205; conditional)
  requires: 2-(acetamidomethylene)succinate hydrolase (EC 3.5.1.29)
H+ + 5-Pyridoxate <=> H2O + 5-Pyridoxolactone (rxn03149; gapfilling)
NADPH + O2 + 5-Pyridoxate => NADP + 2-(Acetamidomethylene)-3-(hydroxymethyl)succinate (rxn03139; conditional)
2 H2O + H+ + 2-(Acetamidomethylene)-3-(hydroxymethyl)succinate => CO2 + NH3 + Acetate + 2-(Hydroxymethyl)-4-oxobutanoate (rxn03048; conditional)
H2O + 4-(Phosphonooxy)-threonine => Phosphate + 4-Hydroxy-L-threonine (rxn03446; conditional)
  requires: Threonine synthase (EC 4.2.3.1)
NAD + 4-(Phosphonooxy)-threonine <=> NADH + H+ + 2-Amino-3-oxo-4-phosphonooxybutyrate (rxn03951; conditional)
  requires: 4-hydroxythreonine-4-phosphate dehydrogenase (EC 1.1.1.262)
H+ + 2-Amino-3-oxo-4-phosphonooxybutyrate => CO2 + 3-Amino-2-oxopropyl phosphate (rxn05116; conditional)
1-deoxy-D-xylulose5-phosphate + 3-Amino-2-oxopropyl phosphate => 2 H2O + Phosphate + H+ + Pyridoxine phosphate (rxn04070; conditional)
  requires: Pyridoxine 5'-phosphate synthase (EC 2.6.99.2)
O2 + Pyridoxine phosphate => Pyridoxal phosphate + H2O2 (rxn00209; conditional)
  requires: Pyridoxamine 5'-phosphate oxidase (EC 1.4.3.5)
H2O + Pyridoxal phosphate => Phosphate + Pyridoxal (rxn00123; conditional)
  requires: Phosphatase YbhA (EC 3.1.3.-) AND HMP-PP hydrolase (pyridoxal phosphatase) Cof, detected in genetic screen for thiamin metabolic genes AND HAD phosphatase YigL AND Phosphatase NagD predicted to act in N-acetylglucosamine utilization subsystem AND HMP-PP hydrolase (pyridoxal phosphatase) Cof, detected in genetic screen for thiamin metabolic genes (PMID:15292217)
ATP + Pyridoxal => ADP + Pyridoxal phosphate + H+ (rxn00124; conditional)
  requires: Pyridoxal kinase (EC 2.7.1.35) OR Novel pyridoxal kinase, thiD family (EC 2.7.1.35)
Pyruvate + Pyridoxamine phosphate <=> Pyridoxal phosphate + D-Alanine (rxn00848; conditional)
2-Oxoglutarate + Pyridoxamine phosphate <=> Pyridoxal phosphate + D-Glutamate (rxn01154; conditional)
2-Oxoglutarate + PM <=> D-Glutamate + Pyridoxal (rxn04071; conditional)
NAD + Pyridoxal <=> NADH + H+ + 4-Pyridoxolactone (rxn01248; conditional)
  requires: Pyridoxal 4-dehydrogenase (EC 1.1.1.107)
H2O + 4-Pyridoxolactone <=> H+ + 4-Pyridoxate (rxn02145; conditional)
  requires: 4-pyridoxolactonase (EC 3.1.1.27)
NAD + 4-Pyridoxate <=> NADH + H+ + 5-Formyl-3-hydroxy-2-methylpyridine-4-carboxylate (rxn11565; gapfilling)
L-Glutamine + Glyceraldehyde3-phosphate + D-Ribulose5-phosphate => 3 H2O + Phosphate + Pyridoxal phosphate + L-Glutamate + H+ (rxn05144; conditional)
  requires: Pyridoxal 5'-phosphate synthase (glutamine hydrolyzing), synthase subunit (EC 4.3.3.6) AND Pyridoxal 5'-phosphate synthase (glutamine hydrolyzing), glutaminase subunit (EC 4.3.3.6)
H2O + O2 + Pyridoxamine phosphate => NH3 + Pyridoxal phosphate + H2O2 (rxn00208; conditional)
  requires: Pyridoxamine 5'-phosphate oxidase (EC 1.4.3.5)
NADP + Pyridoxol <=> NADPH + H+ + Pyridoxal (rxn01249; conditional)
  requires: Pyridoxine 4-dehydrogenase PhxI (EC 1.1.1.65)
H2O + O2 + Pyridoxal => H2O2 + H+ + 4-Pyridoxate (rxn11559; conditional)
H2O + O2 + PM => NH3 + H2O2 + Pyridoxal (rxn01251; conditional)
Pyruvate + PM <=> L-Alanine + Pyridoxal (rxn01253; conditional)
  requires: Pyridoxamine-pyruvate aminotransferase (EC 2.6.1.30)
Oxaloacetate + PM <=> L-Aspartate + Pyridoxal (rxn01254; conditional)
O2 + Pyridoxol => H2O2 + Pyridoxal (rxn01252; conditional)
  requires: Pyridoxine 4-oxidase (EC 1.1.3.12)
ATP + Pyridoxol => ADP + H+ + Pyridoxine phosphate (rxn01396; conditional)
  requires: Pyridoxal kinase (EC 2.7.1.35)
H2O + Pyridoxine phosphate => Phosphate + Pyridoxol (rxn01398; conditional)
O2 + Pyridoxol => H2O2 + Isopyridoxal (rxn01397; conditional)
ATP + PM => ADP + H+ + Pyridoxamine phosphate (rxn01807; conditional)
  requires: Pyridoxal kinase (EC 2.7.1.35) OR Novel pyridoxal kinase, thiD family (EC 2.7.1.35)
Phosphate + PM <=> H2O + Pyridoxamine phosphate (rxn01808; conditional)
NADPH + O2 + 3-Hydroxy-2-methylpyridine-5-carboxylate => NADP + 2-(Acetamidomethylene)succinate (rxn02428; conditional)